# GTP:2-phospho-L-lactate guanylyltransferase
KEGG reaction R09397

Equation
(2S)-2-Phospholactate + GTP <=> (2S)-Lactyl-2-diphospho-5'-guanosine + Diphosphate

Compounds
- Diphosphate (C00013, H4P2O7)
- GTP (C00044, C10H16N5O14P3)
- (2S)-Lactyl-2-diphospho-5'-guanosine (C19155, C13H19N5O13P2)
- (2S)-2-Phospholactate (C19156, C3H7O6P)

Substrate-product pairs
- (2S)-Lactyl-2-diphospho-5'-guanosine / (2S)-2-Phospholactate (RC00002)

Pathways
- Methane metabolism (map00680)
- Metabolic pathways (map01100)
- Microbial metabolism in diverse environments (map01120)
- Biosynthesis of cofactors (map01240)

Modules
- F420 biosynthesis, archaea (M00378)

Enzymes
- 2-phospho-L-lactate guanylyltransferase (EC 2.7.7.68)

Orthologs
- 2-phospho-L-lactate/phosphoenolpyruvate guanylyltransferase (cofC, fbiD, K14941)

Cross-references
- RHEA: 30522 63427
